Organism: Brevibacillus brevis (strain 47 / JCM 6285 / NBRC 100599)

Sub-pathway: L-leucine from 3-methyl-2-oxobutanoate
Step 1 of 4: 2-isopropylmalate synthase, gene leuA (BBR47_16210), UniProt C0Z9C8, EC 2.3.3.13
  3-methyl-2-oxobutanoate + acetyl-CoA + H2O = (2S)-2-isopropylmalate + CoA + H(+) [RHEA:21524]
  Cofactors: Mn(2+)
  Location: Cytoplasm
  Function: Catalyzes the condensation of the acetyl group of acetyl-CoA with 3-methyl-2-oxobutanoate (2-ketoisovalerate) to form 3-carboxy-3-hydroxy-4-methylpentanoate (2-isopropylmalate).
  Evidence for the pathway: by sequence model
Step 2 of 4: 3-isopropylmalate dehydratase small subunit, gene leuD (BBR47_25320), UniProt C0ZCK0, EC 4.2.1.33
  (2R,3S)-3-isopropylmalate = (2S)-2-isopropylmalate [RHEA:32287]
  Function: Catalyzes the isomerization between 2-isopropylmalate and 3-isopropylmalate, via the formation of 2-isopropylmaleate.
  Evidence for the pathway: by sequence model

Pathway: L-leucine biosynthesis (amino-acid biosynthesis) in Brevibacillus brevis (strain 47 / JCM 6285 / NBRC 100599).
